Hypoxia response via HIF activation

Organism: multiple species (generic pathway)
Source: PANTHER Pathway P00030

Outcomes:
- Increased Angiogenesis: activators (+): HRE gene/high transcription (RNA)
- Metabolism Genes Increased Glycolysis: activators (+): HRE gene/high transcription (RNA)
- Pro-apoptotic genes: activators (+): HRE gene/high transcription (RNA)

This pathway illustrates the intracellular signaling responses to hypoxia.
Medline=13130303
Medline=14526383
Medline=14988927
PMID: 13130303
PMID: 14526383
PMID: 14988927

Steps (the source gives no order; links and order are inferred where one step's product is used by another):

1. Unknown transition
Equation: PI3 Kinase -> PI3 Kinase {active}
Takes place in: cytosol
Activators (+): Hypoxia
Followed by: step 2

2. State transition
Equation: ATP + PIP2 -> PIP3 + ADP
Takes place in: cytosol
Enzyme or catalyst: PI3 Kinase {active}
Negative regulators: PTEN
Where:
  PTEN: family of Homo sapiens PTEN, TPTE; Arabidopsis thaliana PTEN2A; Canis lupus familiaris PTEN; Dictyostelium discoideum pteN; Drosophila melanogaster Pten; Gallus gallus PTEN; Macaca mulatta PTEN; Mus musculus Pten; Pan troglodytes PTEN; Rattus norvegicus Pten; Xenopus tropicalis pten
Followed by: step 3

3. State transition
Equation: AKT -> AKT {active}
Takes place in: cytosol
Enzyme or catalyst: PIP3
Where:
  AKT: family of Homo sapiens AKT1, AKT2, AKT3; Anopheles gambiae 1269396; Bos taurus AKT1, AKT3, AKT2; Caenorhabditis elegans akt-1; Canis lupus familiaris AKT3; Danio rerio akt3b, akt2; Drosophila melanogaster Akt; Gallus gallus AKT1; Macaca mulatta AKT3, AKT1; Monodelphis domestica AKT3, AKT1; Mus musculus Akt3, Akt2, Akt1; Pan troglodytes AKT2, AKT3; Rattus norvegicus Akt2, Akt1
Followed by: step 4

4. State transition
Equation: ATP + TOR -> ADP + TOR {active}
Takes place in: cytosol
Enzyme or catalyst: AKT {active}
Where:
  TOR: family of Homo sapiens MTOR, RORC; Bos taurus MTOR; Cryptococcus deneoformans JEC21 CNF03740; Drosophila melanogaster mTor; Gallus gallus MTOR; Macaca mulatta MTOR, RORC; Mus musculus Mtor; Pan troglodytes MTOR; Rattus norvegicus Mtor; Saccharomyces cerevisiae S288C TOR2, TOR1; Schizosaccharomyces pombe 972h- tor1
Followed by: step 5

5. State transition
Equation: HIF-1alpha -> HIF-1alpha {active}
Takes place in: cytosol
Enzyme or catalyst: TOR {active}
Where:
  HIF-1alpha: family of Homo sapiens HIF1A; Bos taurus HIF1A; Canis lupus familiaris HIF1A; Gallus gallus HIF1A; Macaca mulatta HIF1A; Mus musculus Hif1a; Pan troglodytes HIF1A; Rattus norvegicus Hif1a
Followed by: step 6

6. Heterodimer association
Equation: HIF-1alpha {active} [cytosol] + P300 [nucleus] + HIF-1beta [cytosol] -> Complex (HIF-1_beta/HIF-1_alpha/ P300) {active} [nucleus]
Negative regulators: IPAS [cytosol]
Where:
  P300: family of Homo sapiens CREBBP; Bos taurus CREBBP; Canis lupus familiaris CREBBP; Macaca mulatta CREBBP; Monodelphis domestica CREBBP; Mus musculus Crebbp; Pan troglodytes CREBBP; Rattus norvegicus Crebbp
  HIF-1beta: family of Homo sapiens ARNT; Bos taurus ARNT; Canis lupus familiaris CTSK; Pan troglodytes ARNT
  Complex (HIF-1_beta/HIF-1_alpha/ P300) {active} = complex of HIF-1alpha, P300, HIF-1beta
Followed by: step 7, step 8

7. Transcription
Product: HRE gene/low transcription (RNA)
Template: HRE gene/low transcription
Takes place in: nucleus
Activators (+): Complex (HIF-1_beta/HIF-1_alpha/ P300) {active}
Followed by: step 8

8. Transcription
Product: HRE gene/high transcription (RNA)
Template: HRE gene/high transcription
Takes place in: nucleus
Activators (+): HRE gene/low transcription (RNA) | Complex (HIF-1_beta/HIF-1_alpha/ P300) {active}
Followed by: Pro-apoptotic genes, Increased Angiogenesis, Metabolism Genes Increased Glycolysis

9. State transition
Equation: Prolyl Hydroxylase -> Prolyl Hydroxylase {active}
Takes place in: cytosol
Negative regulators: Hypoxia
Where:
  Prolyl Hydroxylase: family of Homo sapiens EGLN2, EGLN3, EGLN1; Bos taurus EGLN3; Macaca mulatta EGLN3, EGLN1; Monodelphis domestica EGLN3; Mus musculus Egln3, Egln1, Egln2; Pan troglodytes EGLN3, EGLN2; Rattus norvegicus Egln2
Followed by: step 10

10. State transition
Equation: OH + HIF-1alpha -> Complex (OH/HIF-1_alpha)
Takes place in: cytosol
Enzyme or catalyst: Prolyl Hydroxylase {active}
Where:
  Complex (OH/HIF-1_alpha) = complex of HIF-1alpha, OH
Followed by: step 11

11. State transition
Equation: Ub + VHL + Complex (OH/HIF-1_alpha) -> Complex (HIF-1_alpha/OH) + VHL
Takes place in: cytosol
Where:
  VHL: family of Homo sapiens VHL; Mus musculus Vhl; Rattus norvegicus Vhl
  Complex (HIF-1_alpha/OH) = complex of HIF-1alpha, OH
Followed by: step 12

12. State transition
Equation: Complex (HIF-1_alpha/OH) -> (degraded)
Takes place in: cytosol

13. Transport
Equation: Thioredoxin [cytosol] -> Thioredoxin [nucleus]
Where:
  Thioredoxin: family of Homo sapiens TXN2, TXN; Anopheles gambiae AGAP009584; Aquifex aeolicus VF5 trxA1; Aspergillus nidulans FGSC A4 TRX1; Bacillus subtilis subsp. subtilis str. 168 trxA; Bos taurus TXN; Caenorhabditis elegans png-1, trx-1; Deinococcus radiodurans R1 = ATCC 13939 = DSM 20539 DR_A0164; Drosophila melanogaster dhd; Gallus gallus TXN; Macaca mulatta TXN; Methanosarcina acetivorans C2A trx; Mus musculus Txn1; Pan troglodytes TXN; Plasmodium falciparum 3D7 TRX1; Pseudomonas aeruginosa PAO1 trxA; Rattus norvegicus Txn1; Streptomyces coelicolor A3(2) trxA; Synechocystis sp. PCC 6803 substr. Kazusa trxA
Followed by: step 14

14. State transition
Equation: REF-1 -> REF-1 {active}
Takes place in: nucleus
Activators (+): Thioredoxin

Participating genes (16): AKT1, AKT2, AKT3, ARNT, CREBBP, EGLN1, EGLN2, EGLN3, HIF1A, MTOR, PTEN, RORC, TPTE, TXN, TXN2, VHL